microRNA: hsa-miR-3920
Species: Homo sapiens
Database: miRTarBase
Content: experimentally tested microRNA to target interactions; genes are those of the organism named

Weak evidence from HITS-CLIP, PMID 19536157 (2):
POLL, GEM

Weak evidence from HITS-CLIP, PMID 21572407 (1):
- TMC5 (transmembrane channel like 5)

Weak evidence from HITS-CLIP, PMID 23313552 (2):
- NRIP1 (nuclear receptor interacting protein 1)
- PLAC8 (placenta associated 8)

Weak evidence from HITS-CLIP, PMID 23824327 (15):
FOXN3 TECPR2 FOXF2 HRH1 ZNF730 RALGAPB KCNN3 ZCCHC24 PAQR3 LILRB2 WNK3 RAB30 DPF3 HES2 BMPR1A

Weak evidence from PAR-CLIP, PMID 20371350 (4):
- XKR4 (XK related 4)
- VAMP3 (vesicle associated membrane protein 3)
- MRPL17 (mitochondrial ribosomal protein L17)
- AAK1 (AP2 associated kinase 1)

Weak evidence from PAR-CLIP, PMID 21572407 (8):
DHX33, HOXA10, PPP3CB, PUM1, RPF2, SH3GLB1, UBXN2B, ZNF460

Weak evidence from PAR-CLIP, PMID 22012620 (4):
- HACD3 (3-hydroxyacyl-CoA dehydratase 3)
- IYD (iodotyrosine deiodinase)
- TMSB4X (thymosin beta 4 X-linked)
- USP46 (ubiquitin specific peptidase 46)

Weak evidence from PAR-CLIP, PMID 22100165 (3):
MAPK6, STK17A, TMPRSS15

Weak evidence from PAR-CLIP, PMID 22291592 (1):
- SLC1A5 (solute carrier family 1 member 5)

Weak evidence from PAR-CLIP, PMID 23446348 (4):
ARL5B, IKZF4, KIAA1191, MON1B

Weak evidence from PAR-CLIP, PMID 23592263 (1):
SLC38A7

Weak evidence from PAR-CLIP, PMID 27292025 (1):
- RNF40 (ring finger protein 40)
